An enzyme

The enzyme described above: Transferred to 4.6.1.13
EC 3.1.4.10
Class: Hydrolases > Acting on ester bonds > Phosphoric-diester hydrolases

[Comment]
* Transferred entry: 1-phosphatidylinositol phosphodiesterase. Now EC 4.6.1.13, phosphatidylinositol diacylglycerol-lyase. As there is no hydrolysis of the inositol 1,2-cyclic phosphate formed, previous classification of the enzyme as a hydrolase was incorrect

[History]
* EC 3.1.4.10 created 1972, modified 1976, deleted 2002
